FANCC (Fanconi anemia, complementation group C)
Signalling relations curated in SPIKE. Organism: Homo sapiens.

Member of: FANC(A-B-C-E-F-G-L-M) (complex); HSP90-FANCC-PKR (complex)
Upstream: TP53 activates (+) FANCC by transcription regulation. Automated transfer [Riley 2008, PMID 18431400]
Upstream: HSP90AA1 activates (+) the regulation of EIF2AK2 by FANCC by physical interaction, acting on FANCC [Lanneau 2008, PMID 18266962]
Downstream: FANCC activates (+) BLM by physical interaction [Takata 2009, PMID 19622405]
Downstream: FANCC inhibits (-) EIF2AK2 by physical interaction [Lanneau 2008, PMID 18266962]
Interacts with: CDK1 (IP) [PMID 9242535, 16189514]; ELOVL6 (Y2H) [PMID 12649160]; FANCE (Y2H) [PMID 11157805, 17145710]; FANCG (IP) [PMID 16189514]; HSP90B1 (IP) [PMID 9596688, 16189514]; SPTAN1 [PMID 10551855, 20658648]; HSPA1A (IP) [PMID 16713569]; FANCA (IP) [PMID 9742112, 16189514]; BLM (IP) [PMID 19622405]